Complex: Ubiquitin E3 ligase (CUL3, KLHL3)
Species: Homo sapiens
Database: CORUM
Description: CUL3 assembles with BTB proteins (e.g. KLHL3) to form Cullin-RING E3 ubiquitin ligase complexes. The CUL3-KLHL3 E3 ligase complex regulates blood pressure via its ability to interact with and ubiquitylate WNK isoforms.
Synonyms: CUL3–KLHL3 complex
Functions: ubiquitin ligase complex; ubiquitin-dependent protein catabolic process; protein ubiquitination; ligase activity; cullin-RING ubiquitin ligase complex; monoatomic ion homeostasis
Disease: The CUL3-KLHL3 E3 ligase complex is mutated in Gordon hypertension syndrome (= Pseudohypoaldosteronismtype II = PHAII).
Cell line: HEK-293 cells
Purification: coimmunoprecipitation
Reference: PMID 23387299

Subunits (2):
- CUL3 (cullin 3): Cullin-3
- KLHL3 (kelch like family member 3): Kelch-like protein 3
